2-Keto-3-deoxy-6-phosphogluconate (cpd02711) in ModelSEED biochemistry

formula C6H8O9P, charge -3, mass 256.0; SMILES O=C([O-])C(=O)C[C@H](O)[C@H](O)COP(=O)([O-])[O-]; InChIKey OVPRPPOVAXRCED-WVZVXSGGSA-K

Synonyms: (4S,5R)-4,5-dihydroxy-2-oxo-6-(phosphonatooxy)hexanoate; 2-Dehydro-3-deoxy-6-phospho-D-gluconate; 2-Dehydro-3-deoxy-D-gluconate 6-phosphate; 2-Dehydro-3-deoxy-D-gluconate6-phosphate; 2-dehydro-3-deoxy-6-phospho-D-gluconate; 2-dehydro-3-deoxy-D-gluconate 6-phosphate; 2-dehydro-3-deoxy-D-gluconate-6-phosphate; 2-keto-3-deoxy-6-P-gluconate

KEGG C04442; MetaCyc 2-KETO-3-DEOXY-6-P-GLUCONATE; ChEBI 57569; BiGG 2ddg6p

Formed in:
- ATP + 2-keto-3-deoxygluconate <=> ADP + H+ + 2-Keto-3-deoxy-6-phosphogluconate (rxn01123, EC 2.7.1.178, 2.7.1.45)
- 6-Phospho-D-gluconate => H2O + 2-Keto-3-deoxy-6-phosphogluconate (rxn01477, EC 4.2.1.12)
- 6-Phospho-D-glucosaminate => NH3 + 2-Keto-3-deoxy-6-phosphogluconate (rxn40215, EC 4.3.1.29)
Consumed in:
- 2-Keto-3-deoxy-6-phosphogluconate <=> Pyruvate + Glyceraldehyde3-phosphate (rxn03884, EC 4.1.2.-, 4.1.2.14)